Text mining of the figure suggests these Homo sapiens genes: IGF2, IGF1, IGF1R, IGF2R

Caption: Schematic representation of the functional connections between the IR and IGF-R signaling axis. The binding of insulin-like growth factors 1/2 (IGF-1/2) to their receptor insulin-like growth factor receptor 1 (IGF-1R) initiates a signaling cascade that ultimately leads to cell growth and division. In contrast, insulin binds with the insulin receptor (IR) to regulate glucose metabolism and maintain blood sugar levels. IR dimers and IGF-1R dimers can combine to form hybrid receptors capable of binding with insulin and IGF-1/2. These hybrid receptors, known as IR/IGF-1R hybrid receptors, play a crucial role in regulating various physiological processes such as cell growth, metabolism, and survival. IGF-2R does not activate any downstream signaling pathways
Paper: Role of Insulin-like Growth Factor-1 Receptor in Tobacco Smoking-Associated Lung Cancer Development. Ayaz Shahid, et al. Biomedicines. 2024 Mar;12(3). PMC10967781, F1
Pathway figure: Functional connections between the IR and IGF-R signaling axis
